# RNA polymerase-associated protein RTF1
KEGG ortholog K15178
Symbol: RTF1

Functional classification:
* KEGG Orthology (KO) > Brite Hierarchies > Protein families: genetic information processing > Transcription machinery
* Transcription machinery > Eukaryotic type > RNA polymerase II system > Other transcription-related factors > PAF1 complex

Genes in model organisms:
* Homo sapiens (human): RTF1
* Mus musculus (house mouse): Rtf1
* Drosophila melanogaster (fruit fly): Rtf1, CG12498, tplus3a, tplus3b
* Caenorhabditis elegans (nematode): rtfo-1
* Saccharomyces cerevisiae (budding yeast): RTF1
* Arabidopsis thaliana (thale cress): VIP5
* Rattus norvegicus (rat): Rtf1
* Danio rerio (zebrafish): rtf1
* Schizosaccharomyces pombe (fission yeast): prf1
* Oryza sativa japonica (Japanese rice): 4352419

References:
* Kim J et al. The human PAF1 complex acts in chromatin transcription elongation both independently and cooperatively with SII/TFIIS. Cell 140:491-503 (2010) PMID:20178742
* Porter SE et al. Separation of the Saccharomyces cerevisiae Paf1 complex from RNA polymerase II results in changes in its subnuclear localization. Eukaryot Cell 4:209-20 (2005) PMID:15643076
